Complex: Ubiquitin E3 ligase (FBXW11, SKP1A, CUL1, RBX1)
Species: Homo sapiens
Database: CORUM
Description: Ubiquitin E3 ligases covalently attach ubiquitin to a lysine residue on a target protein. Polyubiquitination marks proteins for degradation by the proteasome. This complex catalyzes the phosphorylation-dependent ubiquitination of NF-kappa-B inhibitor alpha.
Synonyms: SCF(HOS)-ROC1 complex
Functions: ubiquitin-dependent protein catabolic process; protein ubiquitination; proteasome-mediated ubiquitin-dependent protein catabolic process
Purification: affinity chromatography technology
Reference: PMID 10230406

Subunits (4):
- CUL1 (cullin 1): Cullin-1
- FBXW11 (F-box and WD repeat domain containing 11): F-box/WD repeat-containing protein 11
- RBX1 (ring-box 1): E3 ubiquitin-protein ligase RBX1
- SKP1 (S-phase kinase associated protein 1): S-phase kinase-associated protein 1
